Type: protein
Organism: Homo sapiens

Targets:
- [this protein] up-regulates the activity of GPIb-IX-V complex (complex) by binding. PMID 25297919
- [this protein] up-regulates the activity of F9 by cleavage. PMID 20110423
- [this protein] up-regulates the activity of HGF by cleavage at Arg424, Arg494. PMID 12372819

Regulator: F11
Identifier: P03951
Protein name: Coagulation factor XI